HDAC8-PPP1CA complex
Homo sapiens, CORUM

The histone deacetylase HDAC8, localized in the nucleus of HEK293 cells, is bound to both CREB and PP1. CREB is activated via phosphorylation and inactivated by HDAC8 bound PP1 through dephosphorylation at serine 133 (PMID: 19070599).

Synonyms: HDAC8-PP1 complex
Functions: nucleus; negative regulation of CREB transcription factor activity; histone deacetylase binding
Cell line: HEK293 cells
Purification: coimmunoprecipitation; western blot
Reference: PMID 19070599

Subunits (2):
- PPP1CA (protein phosphatase 1 catalytic subunit alpha): Serine/threonine-protein phosphatase PP1-alpha catalytic subunit
- HDAC8 (histone deacetylase 8): Histone deacetylase 8
